PGA4 (Homo sapiens): relations recorded in Comparative Toxicogenomics Database

PGA4 is affected by all-trans-retinoic acid [PMID 33167477]; lead(0) [PMID 22313790]; sodium arsenite [PMID 29301061]; valproic acid [PMID 29154799].